PBX1 (pre-B-cell leukemia homeobox 1)
Signalling relations curated in SPIKE. Organism: Homo sapiens.

- Upstream: ZBTB16 regulates (effect not stated) PBX1 by transcription regulation [Shiraishi 2007, PMID 16862184]
- Downstream: PBX1 activates (+) NANOG by transcription regulation [Chan 2009, PMID 19522013]
- Downstream: PBX1 regulates (effect not stated) IL10 by transcription regulation [Chung 2007, PMID 18093541]
- Downstream: PBX1 regulates (effect not stated) VCP by transcription regulation [Qiu 2007, PMID 17200190]
- Downstream: PBX1 regulates (effect not stated) CYP17A1 by transcription regulation [Ogo 1997, PMID 9390195]
- Interacts with: PBX2 [PMID 9482739]; HOXA1 [PMID 11278854]; HOXD9 [PMID 10523646]; HOXB1 (Y2H) [PMID 17145710]; HOXB7 [PMID 7729685]; NR3C1 [PMID 12487626]; TLX1 [PMID 15944191]; HOXB8 [PMID 11571641]; HOXD4 [PMID 10523646]; PKNOX1 [PMID 9482740]; PIN1 (IP) [PMID 16713569]; PDX1 [PMID 8524276]; MYH10 [PMID 12724421]; HOXA9 [PMID 10082572]; PBXIP1 [PMID 10825160]; ZNF462 [PMID 17353115]; MYOD1 [PMID 20195544]